Equation: D-threonine = acetaldehyde + glycine
Left side:
- D-threonine [D-threonine zwitterion]: CHEBI:57757; formula C4H9NO3, charge 0; SMILES C[C@H](O)[C@@H]([NH3+])C(=O)[O-]
Right side:
- acetaldehyde: CHEBI:15343; formula C2H4O, charge 0; SMILES CC=O
- glycine [glycine zwitterion]: CHEBI:57305; formula C2H5NO2, charge 0; SMILES [NH3+]CC(=O)[O-]
Reaction SMILES (left to right): C[C@H](O)[C@@H]([NH3+])C(=O)[O-]>>[H]C(C)=O.[NH3+]CC(=O)[O-]
Status: approved, chemically balanced.

Enzymes curated in Swiss-Prot (1 proteins, 1 organisms):
- Arthrobacter sp: (O82872; experimental; PMID:9346293, PMID:9642221)

Literature: PMID:9346293, PMID:12686135, PMID:10952004, PMID:10390816, PMID:9642221

Enzyme classification: EC 4.1.2.42, D-threonine aldolase
Gene Ontology function: GO:0043876 D-threonine aldolase activity
Cross-references: MetaCyc 4.1.2.42-RXN; KEGG R08195
Rhea entry RHEA:15257.
